2-glutathionyl-2-methylbut-3-en-1-ol + NAD(+) = 2-glutathionyl-2-methylbut-3-enal + NADH + H(+)
Rhea reaction RHEA:49604

Left side:
- 2-glutathionyl-2-methylbut-3-en-1-ol [S-(1-hydroxy-2-methylbut-3-en-2-yl)glutathione(1−)]: CHEBI:131718; formula C15H24N3O7S, charge -1; SMILES C=CC(C)(CO)SC[C@H](NC(=O)CC[C@H]([NH3+])C(=O)[O-])C(=O)NCC(=O)[O-]
- NAD(+) [NAD(1−)]: CHEBI:57540; formula C21H26N7O14P2, charge -1; SMILES NC(=O)c1ccc[n+]([C@@H]2O[C@H](COP(=O)([O-])OP(=O)([O-])OC[C@H]3O[C@@H](n4cnc5c(N)ncnc54)[C@H](O)[C@@H]3O)[C@@H](O)[C@H]2O)c1
Right side:
- 2-glutathionyl-2-methylbut-3-enal [S-(2-methyl-1-oxobut-3-en-2-yl)glutathione(1−)]: CHEBI:131798; formula C15H22N3O7S, charge -1; SMILES C=CC(C)(C=O)SC[C@H](NC(=O)CC[C@H]([NH3+])C(=O)[O-])C(=O)NCC(=O)[O-]
- NADH [NADH(2−)]: CHEBI:57945; formula C21H27N7O14P2, charge -2; SMILES NC(=O)C1=CN([C@@H]2O[C@H](COP(=O)([O-])OP(=O)([O-])OC[C@H]3O[C@@H](n4cnc5c(N)ncnc54)[C@H](O)[C@@H]3O)[C@@H](O)[C@H]2O)C=CC1
- H(+) [hydron]: CHEBI:15378; formula H, charge 1; SMILES [H+]
Reaction SMILES (left to right): C=CC(C)(CO)SC[C@H](NC(=O)CC[C@H]([NH3+])C(=O)[O-])C(=O)NCC(=O)[O-].NC(=O)C1=CC=C[N+]([C@@H]2O[C@H](COP(=O)([O-])OP(=O)([O-])OC[C@H]3O[C@@H](N4C=NC5=C4N=CN=C5N)[C@H](O)[C@@H]3O)[C@@H](O)[C@H]2O)=C1>>[H]C(=O)C(C)(C=C)SC[C@H](NC(=O)CC[C@H]([NH3+])C(=O)[O-])C(=O)NCC(=O)[O-].NC(=O)C1=CN([C@@H]2O[C@H](COP(=O)([O-])OP(=O)([O-])OC[C@H]3O[C@@H](N4C=NC5=C4N=CN=C5N)[C@H](O)[C@@H]3O)[C@@H](O)[C@H]2O)C=CC1.[H+]
Status: approved, chemically balanced.
Cross-references: MetaCyc RXN-17593
Comment: RHEA:49604 part of RHEA:12156.

Enzymes curated in Swiss-Prot (1 proteins, 1 organisms):
- Rhodococcus sp. (strain AD45): isoH, 1-hydroxy-2-glutathionyl-2-methyl-3-butene dehydrogenase (Q9RBP5; experimental; PMID:10094686)

Literature: PMID:10094686
